T-box(Tyr) - Bacillales
Bacillales, RegPrecise 3

Biological process: Amino acid metabolism
Effector: Tyr-tRNA
Regulator family: RF00230
Regulator type: RNA regulatory element
Genomes: Bacillus clausii KSM-K16 (1 genes); Oceanobacillus iheyensis HTE831 (2 genes); Bacillus subtilis subsp. subtilis str. 168 (2 genes); Bacillus cereus ATCC 14579 (10 genes); Geobacillus kaustophilus HTA426 (1 genes); Bacillus halodurans C-125 (1 genes); Bacillus licheniformis DSM 13 (2 genes); Bacillus pumilus SAFR-032 (1 genes); Paenibacillus sp. JDR-2 (1 genes); Bacillus amyloliquefaciens FZB42 (1 genes); Anoxybacillus flavithermus WK1 (1 genes)

Regulated gene orthologs, most conserved first:
- tyrS (Tyrosyl-tRNA synthetase (EC 6.1.1.1)): 9 of 11 genomes (OB2218, BSU29670, BC4657, GK2803, BLi03118, BPUM_2615, Pjdr2_1515, RBAM_026790, Aflv_0464)
- tyrZ (Tyrosyl-tRNA synthetase (EC 6.1.1.1)): 4 of 11 genomes (ABC2758, BSU38460, BH3228, BLi00666)
- tyrT (Predicted tyrosine transporter, NhaC family): 2 of 11 genomes (OB1118, BC4121)
- aroA (Chorismate mutase I (EC 5.4.99.5) / 2-keto-3-deoxy-D-arabino-heptulosonate-7-phosphate synthase I beta (EC 2.5.1.54) # AroH/AroAI beta): 1 of 11 genomes (BC2942)
- aroF (Chorismate synthase (EC 4.2.3.5) # AroG): 1 of 11 genomes (BC2941)
- hisC (Biosynthetic Aromatic amino acid aminotransferase beta (EC 2.6.1.57) @ Histidinol-phosphate aminotransferase (EC 2.6.1.9)): 1 of 11 genomes (BC2940)
- tyrA (Prephenate dehydrogenase (EC 1.3.1.12) # TyrAp/ACT domain, NAD-specific): 1 of 11 genomes (BC2939)
- aroE (5-Enolpyruvylshikimate-3-phosphate synthase (EC 2.5.1.19) # AroF): 1 of 11 genomes (BC2938)
- phhA (Phenylalanine-4-hydroxylase (EC 1.14.16.1) - Long): 1 of 11 genomes (BC4352)
- phs (Pterin-4-alpha-carbinolamine dehydratase (EC 4.2.1.96)): 1 of 11 genomes (BC4353)
